# QorR regulon

Organism: Frankia sp. EAN1pec
Source: RegPrecise 3
Regulator type: Transcription factor
Regulation mode: repressor
Size: 2 genes in 2 operons
Method: comparative genomics reconstruction; positions are relative to the first gene's start codon

Regulated operons:
Operon qorB
  Site: CCGCTATCCGGGAGGTAACCG at -89 (score 5.3)
  qorB (Franean1_1882): Quinone oxidoreductase 2, NAD(P)H dependent (EC 1.6.5.2)
Operon qorR
  Site: CGGTTACCTCCCGGATAGCGG at -34 (score 5.3)
  qorR (Franean1_1881): Redox-sensing transcriptional regulator QorR, HxlR family

Biological process: Energy metabolism
Regulator family: HxlR
Regulator locus tag: Franean1_1881
Regulog: QorR - Frankineae/Propionibacterineae/Pseudonocardiaceae
